EC 1.3.3.6: acyl-CoA oxidase (BRENDA) (part 6 of 6)

Names used:
- ACO; Rattus norvegicus, Meleagris gallopavo, Candida sp. (in: Saccharomycetales), Paenarthrobacter ureafaciens, Arthrobacter sp., Rhodosporidiobolus ruineniae, Beauveria bassiana [Nakajima 2002, Ding 2003, Bakke 2007, Feron 2005, Alconada 2006, Zeng 2008, Deng 2018]
- ACO I; Rattus norvegicus [Zeng 2004, Zeng 2006, Zeng 2007]
- ACO-A1 (recombinant enzyme); Paenarthrobacter ureafaciens [Bakke 2007]
- ACO-I; Rattus norvegicus [Nakajima 2002, Tamaoki 1997]
- ACO-II; Rattus norvegicus [Nakajima 2002, Tamaoki 1997, Tokuoka 2006]
- ACOX; Cucurbita sp., Homo sapiens, Zea mays, Spraguea lophii, Mus musculus [Hayashi 1998, Chu 1995, Hooks 1996, Findley 2005, Ceci 2007]
- ACOX-1; Caenorhabditis elegans [Zhang 2015]
- ACOX-1.1 (isoform); Haemonchus contortus [Shi 2021]
- ACOX-1.2 (isoform); Haemonchus contortus [Shi 2021]
- ACOX-1.3 (isoform); Haemonchus contortus [Shi 2021]
- ACOX-2; Caenorhabditis elegans [Zhang 2015]
- ACOX-3; Caenorhabditis elegans [Zhang 2015]
- ACOX1; Oncorhynchus mykiss, Homo sapiens, Mus musculus, Rattus norvegicus, Yarrowia lipolytica [Morais 2007, Carrozzo 2008, Vluggens 2010, Zeng 2017, Kim 2018a]
- ACOX1 (isoform); Homo sapiens [Ferdinandusse 2018]
- ACOX1-3I; Danio rerio [Morais 2007]
- ACOX13II; Danio rerio [Morais 2007]
- ACOX1a (isoform); Homo sapiens [Oaxaca-Castillo 2007]
- ACOX1b (isoform); Homo sapiens [Oaxaca-Castillo 2007]
- ACOX2; Rattus norvegicus [Okamura 2021]
- ACOX2 (isoform); Homo sapiens [Ferdinandusse 2018]
- ACOX3; Yarrowia lipolytica [Kim 2018b]
- ACOX3 (isoform); Homo sapiens [Ferdinandusse 2018]
- ACX; Arabidopsis thaliana, Hordeum vulgare, Prunus persica [Froman 2000, Hooks 1999, Grossi 2003, Khan 2012, Zhang 2017]
- ACX1; Arabidopsis thaliana, Solanum lycopersicum, Oryza sativa, Camellia sinensis [Pedersen 2005, Powers 2006, Kim 2007, Adham 2005, Pinfield-Wells 2005, Xin 2019]
- ACX1 (preference for medium to long chain acyl-CoAs and jasmonic acid-CoA); Arabidopsis thaliana [Arent 2008]
- ACX1.2 (also known as ACX5, its substrate preference overlaps considerably with ACX1 for long chain acyl-CoA substrates and influences jasmonic acid synthesis); Arabidopsis thaliana [Arent 2008]
- ACX2; Oryza sativa, Arabidopsis thaliana [Kim 2007, Adham 2005, Pinfield-Wells 2005]
- ACX2 (favours very long chain acyl-CoAs); Arabidopsis thaliana [Arent 2008]
- ACX3; Oryza sativa, Arabidopsis thaliana [Kim 2007, Adham 2005, Pinfield-Wells 2005, Zolman 2007]
- ACX3 (favours medium chain acyl-CoA oxidation); Arabidopsis thaliana [Arent 2008]
- ACX4; Arabidopsis thaliana [Mackenzie 2006, Adham 2005, Pinfield-Wells 2005, Zolman 2007]
- ACX4 (has preference for short chain acyl-CoAs); Arabidopsis thaliana [Arent 2008]
- ACX5; Arabidopsis thaliana [Adham 2005]
- acyl-CoA dehydrogenase (UniProt); Chlamydomonas reinhardtii [Kong 2017]
- Acyl-CoA oxidase; Phascolarctos cinereus, Rattus norvegicus, Yarrowia lipolytica [Ngo 2003b, Zeng 2008, Haddouche 2010]
- acyl-CoA oxidase 1; Arabidopsis thaliana, Mus musculus, Homo sapiens, Prunus persica [Pedersen 2005, Vluggens 2010, Zhang 2017]
- acyl-CoA oxidase 1a (isoform); Homo sapiens [Oaxaca-Castillo 2007]
- acyl-CoA oxidase 1b (isoform); Homo sapiens [Oaxaca-Castillo 2007]
- acyl-CoA oxidase 2; Yarrowia lipolytica, Rattus norvegicus [Luo 2002, Okamura 2021]
- acyl-CoA oxidase 4; Arabidopsis thaliana [Khan 2012]
- acyl-CoA oxidase I; Rattus norvegicus [Zeng 2006]
- acyl-CoA oxidase-1; Rattus norvegicus [Zeng 2017]
- acyl-CoA oxidase-II; Rattus norvegicus [Tokuoka 2006]
- acyl-CoA-oxidase; Homo sapiens [Carrozzo 2008]
- acyl-coenzyme A oxidase; Candida sp. (in: Saccharomycetales), Paenarthrobacter ureafaciens, Arthrobacter sp. [Bakke 2007]
- acyl-coenzyme A oxidase 1; Oncorhynchus mykiss, Danio rerio [Morais 2007]
- acyl-coenzyme A oxidase 4; Candida tropicalis [Ju 2020]
- acyl-coenzyme A: oxygen oxidoreductase; Paenarthrobacter ureafaciens [Bakke 2007]
- AOX; Mus musculus, Cricetulus griseus, Rattus norvegicus, Yarrowia lipolytica, Saccharomyces cerevisiae [Coulter 2006, Ito 2005, Kim 2005, Haddouche 2010, Kempinski 2020]
- AOX1; Phascolarctos cinereus [Ngo 2003b]
- AOX2; Phascolarctos cinereus [Ngo 2003b]
- Aox2p; Yarrowia lipolytica [Luo 2002]
- AOX3; Yarrowia lipolytica [Luo 2000]
- Aox3p; Yarrowia lipolytica [Haddouche 2010]
- AOX4; Candida tropicalis [Ju 2020]
- aoxA; Aspergillus nidulans [Reiser 2010]
- Aoxp; Yarrowia lipolytica [Garcia 2007]
- AtACX1; Arabidopsis thaliana [Froman 2000, Hooks 1999]
- AtACX2; Arabidopsis thaliana [Froman 2000, Hooks 1999]
- AtACX3; Arabidopsis thaliana [Froman 2000, Hooks 1999]
- AtSACX; Arabidopsis thaliana [Froman 2000]
- CrACX2; Chlamydomonas reinhardtii [Kong 2017]
- Cre05.g232002 (locus name); Chlamydomonas reinhardtii [Kong 2017]
- long chain acyl-CoA oxidase; Hordeum vulgare [Grossi 2003]
- long chain fatty acyl coenzyme A oxidase; Aspergillus nidulans [Reiser 2010]
- long chain fatty acyl-CoA oxidase; Aspergillus nidulans [Reiser 2010]
- long-chain-specific acyl-CoA oxidase 1; Arabidopsis thaliana [Pedersen 2004]
- MCAD Y375K (Y375K mutant of medium-chain acyl-CoA dehydrogenase that exhibits acyl-CoA oxidase activity); Rattus norvegicus [Zeng 2007]
- MCOX; Zea mays [Hooks 1996]
- palmitoyl-CoA oxidase; Homo sapiens [Chu 1995]
- peroxisomal acyl-coenzyme A oxidase; Homo sapiens [Ferdinandusse 2010]
- POX1; Saccharomyces cerevisiae [Kempinski 2020]
- Pox1p; Saccharomyces cerevisiae [Klein 2002]
- POX4; Candida tropicalis [Ju 2020]
- PpACX1; Prunus persica [Zhang 2017]
- SCOX; Zea mays, Homo sapiens [Hooks 1996, Ferdinandusse 2010]
- short chain-specific acyl-CoA oxidase; Arabidopsis thaliana [Mackenzie 2006]
- short-chain acyl-CoA oxidase; Arabidopsis thaliana [Sode 2008]
- straight chain acyl-CoA oxidase; Homo sapiens [Carrozzo 2008]
- straight-chain acyl-coenzyme A oxidase; Homo sapiens [Ferdinandusse 2010]

Organism:
- pK 233, inducible by growth on alkanes; Candida tropicalis [Rachubinski 1985]

References:
[Rachubinski 1985] Rachubinski, R.A.; Fujiki, Y.; Lazarow, P.B. Cloning of cDNA coding for peroxisomal acyl-CoA oxidase from the yeast Candida tropicalis pK233 (1985), Proc. Natl. Acad. Sci. USA, 82, 3973-3977.
[Hayashi 1998] Hayashi, H.; De Bellis, L.; Yamaguchi, K.; Kato, A.; Hayashi, M.; Nishimura, M. Molecular characterization of a glyoxysomal long chain acyl-CoA oxidase that is synthesized as a precursor of higher molecular mass in pumpkin (1998), J. Biol. Chem., 273, 8301-8307.
[Chu 1995] Chu, R.; Varanasi, U.; Chu, S.; Lin, Y.; Usuda, N.; Rao, M.S.; Reddy, J.K. Overexpression and characterization of the human peroxisomal acyl-CoA oxidase in insect cells (1995), J. Biol. Chem., 270, 4908-4915.
[Froman 2000] Froman, B.E.; Edwards, P.C.; Bursch, A.G.; Dehesh, K. ACX3, a novel medium-chain acyl-coenzyme A oxidase from Arabidopsis (2000), Plant Physiol., 123, 733-741.
[Luo 2000] Luo, Y.S.; Wang, H.J.; Gopalan, K.V.; Srivastava, D.K.; Nicaud, J.M.; Chardot, T. Purification and characterization of the recombinant form of acyl CoA oxidase 3 from the yeast Yarrowia lipolytica (2000), Arch. Biochem. Biophys., 384, 1-8.
[Nakajima 2002] Nakajima, Y.; Miyahara, I.; Hirotsu, K.; Nishina, Y.; Shiga, K.; Setoyama, C.; Tamaoki, H.; Miura, R. Three-dimensional structure of the flavoenzyme acyl-CoA oxidase-II from rat liver, the peroxisomal counterpart of mitochondrial acyl-CoA dehydrogenase (2002), J. Biochem., 131, 365-374.
[Tamaoki 1997] Tamaoki, H.; Setoyama, C.; Miura, R.; Hazekawa, I.; Nishina, Y.; Shiga, K. Spectroscopic studies of rat liver acyl-CoA oxidase with reference to recognition and activation of substrate (1997), J. Biochem., 121, 1139-1146.
[Hooks 1996] Hooks, M.A.; Bode, K.; Couee, I. Higher-plant medium- and short-chain acyl-CoA oxidases: identification, purification and characterization of two novel enzymes of eukaryotic peroxisomal.beta-oxidation (1996), Biochem. J., 320, 607-614.
[Hooks 1999] Hooks, M.A.; Kellas, F.; Graham, I.A. Long-chain acyl-CoA oxidases of Arabidopsis (1999), Plant J., 20, 1-13.
[Pedersen 2004] Pedersen, L.; Henriksen, A. Expression, purification and crystallization of two peroxisomal acyl-CoA oxidases from Arabidopsis thaliana (2004), Acta Crystallogr. Sect. D, 60, 1125-1128.
[Luo 2002] Luo, Y.S.; Nicaud, J.M.; Van Veldhoven, P.P.; Chardot, T. The acyl-CoA oxidases from the yeast Yarrowia lipolytica: characterization of Aox2p (2002), Arch. Biochem. Biophys., 407, 32-38.
[Ngo 2003b] Ngo, S.N.; McKinnon, R.A.; Stupans, I. Identification and cloning of two forms of liver peroxisomal fatty acyl CoA oxidase from the koala (Phascolarctos cinereus) (2003), Gene, 309, 91-99.
[Klein 2002] Klein, A.T.; van den Berg, M.; Bottger, G.; Tabak, H.F.; Distel, B. Saccharomyces cerevisiae acyl-CoA oxidase follows a novel, non-PTS1, import pathway into peroxisomes that is dependent on Pex5p (2002), J. Biol. Chem., 277, 25011-25019.
[Pedersen 2005] Pedersen, L.; Henriksen, A. Acyl-CoA oxidase 1 from Arabidopsis thaliana. Structure of a key enzyme in plant lipid metabolism (2005), J. Mol. Biol., 345, 487-500.
[Grossi 2003] Grossi, M.; Giuntini, P.; Mazzucotelli, E.; Crosatti, C.; Pisteli, L.; De Bellis, L.; Alpi, A.; Stanca, A.M.; Cattivelli, L. Cloning and characterization of barley long chain acyl-CoA oxidase and its possible regulation by glucose (2003), Physiol. Plant., 117, 22-32.
[Ding 2003] Ding, S.T.; Li, Y.C.; Nestor, K.E.; Velleman, S.G.; Mersmann, H.J. Expression of turkey transcription factors and acyl-coenzyme oxidase in different tissues and genetic populations (2003), Poult. Sci., 82, 17-24.
[Zeng 2004] Zeng, J.; Li, D. Expression and purification of his-tagged rat peroxisomal acyl-CoA oxidase I wild-type and E421 mutant proteins (2004), Protein Expr. Purif., 38, 153-160.
[Powers 2006] Powers, R.A.; Rife, C.L.; Schilmiller, A.L.; Howe, G.A.; Garavito, R.M. Structure determination and analysis of acyl-CoA oxidase (ACX1) from tomato (2006), Acta Crystallogr. Sect. D, D62, 683-686.
[Coulter 2006] Coulter, A.A.; Stephens, J.M. STAT5 activators modulate acyl CoA oxidase (AOX) expression in adipocytes and STAT5A binds to the AOX promoter in vitro (2006), Biochem. Biophys. Res. Commun., 344, 1342-1345.
[Zeng 2006] Zeng, J.; Deng, G.; Li, D. Intrinsic enoyl-CoA isomerase activity of rat acyl-CoA oxidase I (2006), Biochim. Biophys. Acta, 1760, 78-85.
[Bakke 2007] Bakke, M.; Setoyama, C.; Miura, R.; Kajiyama, N. N-Ethylmaleimide-resistant acyl-coenzyme A oxidase from Arthrobacter ureafaciens NBRC 12140: Molecular cloning, gene expression and characterization of the recombinant enzyme (2007), Biochim. Biophys. Acta, 1774, 65-71.
[Feron 2005] Feron, G.; Blin-Perrin, C.; Krasniewski, I.; Mauvais, G.; Lherminier, J. Metabolism of fatty acid in yeast: characterisation of beta-oxidation and ultrastructural changes in the genus Sporidiobolus sp. cultivated on ricinoleic acid methyl ester (2005), FEMS Microbiol. Lett., 250, 63-69.
[Findley 2005] Findley, A.M.; Weidner, E.H.; Carman, K.R.; Xu, Z.; Godbar, J.S. Role of the posterior vacuole in Spraguea lophii (Microsporidia) spore hatching (2005), Folia Parasitol., 52, 111-117.
[Alconada 2006] Alconada, T.M.; Juarez, M.P. Acyl-CoA oxidase activity from Beauveria bassiana, an entomopathogenic fungus (2006), J. Basic Microbiol., 46, 435-443.
[Ito 2005] Ito, R.; Morita, M.; Takahashi, N.; Shimozawa, N.; Usuda, N.; Imanaka, T.; Ito, M. Identification of Pex5pM, and retarded maturation of 3-ketoacyl-CoA thiolase and acyl-CoA Oxidase in CHO cells expressing mutant Pex5p isoforms (2005), J. Biochem., 138, 781-790.
[Tokuoka 2006] Tokuoka, K.; Nakajima, Y.; Hirotsu, K.; Miyahara, I.; Nishina, Y.; Shiga, K.; Tamaoki, H.; Setoyama, C.; Tojo, H.; Miura, R. Three-dimensional structure of rat-liver acyl-CoA oxidase in complex with a fatty acid: insights into substrate-recognition and reactivity toward molecular oxygen (2006), J. Biochem., 139, 789-795.
[Mackenzie 2006] Mackenzie, J.; Pedersen, L.; Arent, S.; Henriksen, A. Controlling electron transfer in acyl-CoA oxidases and dehydrogenases (2006), J. Biol. Chem., 281, 31012-31020.
[Kim 2007] Kim, M.C.; Kim, T.H.; Park, J.H.; Moon, B.Y.; Lee, C.H.; Cho, S.H. Expression of rice acyl-CoA oxidase isoenzymes in response to wounding (2007), J. Plant Physiol., 164, 665-668.
[Kim 2005] Kim, H.K.; Choi, H. Stimulation of acyl-CoA oxidase by alpha-linolenic acid-rich perilla oil lowers plasma triacylglycerol level in rats (2005), Life Sci., 77, 1293-1306.
[Morais 2007] Morais, S.; Knoll-Gellida, A.; Andre, M.; Barthe, C.; Babin, P.J. Conserved expression of alternative splicing variants of peroxisomal acyl-CoA oxidase 1 in vertebrates and developmental and nutritional regulation in fish (2007), Physiol. Genomics, 28, 239-252.
[Adham 2005] Adham, A.R.; Zolman, B.K.; Millius, A.; Bartel, B. Mutations in Arabidopsis acyl-CoA oxidase genes reveal distinct and overlapping roles in beta-oxidation (2005), Plant J., 41, 859-874.
[Pinfield-Wells 2005] Pinfield-Wells, H.; Rylott, E.L.; Gilday, A.D.; Graham, S.; Job, K.; Larson, T.R.; Graham, I.A. Sucrose rescues seedling establishment but not germination of Arabidopsis mutants disrupted in peroxisomal fatty acid catabolism (2005), Plant J., 43, 861-872.
[Carrozzo 2008] Carrozzo, R.; Bellini, C.; Lucioli, S.; Deodato, F.; Cassandrini, D.; Cassanello, M.; Caruso, U.; Rizzo, C.; Rizza, T.; Napolitano, M.L.; Wanders, R.J.; Jakobs, C.; Bruno, C.; Santorelli, F.M.; Dionisi-Vici, C.; Bonioli, E. Peroxisomal acyl-CoA-oxidase deficiency: two new cases (2008), Am. J. Med. Genet. A, 146A, 1676-1681.
[Oaxaca-Castillo 2007] Oaxaca-Castillo, D.; Andreoletti, P.; Vluggens, A.; Yu, S.; van Veldhoven, P.P.; Reddy, J.K.; Cherkaoui-Malki, M. Biochemical characterization of two functional human liver acyl-CoA oxidase isoforms 1a and 1b encoded by a single gene (2007), Biochem. Biophys. Res. Commun., 360, 314-319.
[Zeng 2007] Zeng, J.; Liu, Y.; Wu, L.; Li, D. Mutation of Tyr375 to Lys375 allows medium-chain acyl-CoA dehydrogenase to acquire acyl-CoA oxidase activity (2007), Biochim. Biophys. Acta, 1774, 1628-1634.
[Garcia 2007] Garcia, E.E.; Nicaud, J.M.; Belin, J.M.; Wache, Y. Effect of acyl-CoA oxidase activity on the accumulation of gamma-decalactone by the yeast Yarrowia lipolytica: a factorial approach (2007), Biotechnol. J., 2, 1280-1285.
[Ceci 2007] Ceci, R.; Sabatini, S.; Duranti, G.; Savini, I.; Avigliano, L.; Rossi, A. Acute, but not chronic, leptin treatment induces acyl-CoA oxidase in C2C12 myotubes (2007), Eur. J. Nutr., 46, 364-368.
[Zolman 2007] Zolman, B.K.; Nyberg, M.; Bartel, B. IBR3, a novel peroxisomal acyl-CoA dehydrogenase-like protein required for indole-3-butyric acid response (2007), Plant Mol. Biol., 64, 59-72.
[Arent 2008] Arent, S.; Pye, V.E.; Henriksen, A. Structure and function of plant acyl-CoA oxidases (2008), Plant Physiol. Biochem., 46, 292-301.
[Sode 2008] Sode, K.; Tsugawa, W.; Aoyagi, M.; Rajashekhara, E.; Watanabe, K. Propionate sensor using coenzyme-A transferase and acyl-CoA oxidase (2008), Protein Pept. Lett., 15, 779-781.
[Zeng 2008] Zeng, J.; Wu, L.; Zhang, X.; Liu, Y.; Deng, G.; Li, D. Oct-2-en-4-ynoyl-CoA as a specific inhibitor of acyl-CoA oxidase (2008), Org. Lett., 10, 4287-4290.
[Ferdinandusse 2010] Ferdinandusse, S.; Barker, S.; Lachlan, K.; Duran, M.; Waterham, H.; Wanders, R.; Hammans, S. Adult peroxisomal acyl-coenzyme A oxidase deficiency with cerebellar and brainstem atrophy (2010), J. Neurol. Neurosurg. Psychiatry, 81, 310-312.
[Vluggens 2010] Vluggens, A.; Andreoletti, P.; Viswakarma, N.; Jia, Y.; Matsumoto, K.; Kulik, W.; Khan, M.; Huang, J.; Guo, D.; Yu, S.; Sarkar, J.; Singh, I.; Rao, M.S.; Wanders, R.J.; Reddy, J.K.; Cherkaoui-Malki, M. Reversal of mouse acyl-CoA oxidase 1 (ACOX1) null phenotype by human ACOX1b isoform [corrected] (2010), Lab. Invest., 90, 696-708.
[Reiser 2010] Reiser, K.; Davis, M.A.; Hynes, M.J. AoxA is a major peroxisomal long chain fatty acyl-CoA oxidase required for beta-oxidation in A. nidulans (2010), Curr. Genet., 56, 139-150.
[Haddouche 2010] Haddouche, R.; Delessert, S.; Sabirova, J.; Neuveglise, C.; Poirier, Y.; Nicaud, J.M. Roles of multiple acyl-CoA oxidases in the routing of carbon flow towards beta-oxidation and polyhydroxyalkanoate biosynthesis in Yarrowia lipolytica (2010), FEMS Yeast Res., 10, 917-927.
[Khan 2012] Khan, B.R.; Adham, A.R.; Zolman, B.K. Peroxisomal Acyl-CoA oxidase 4 activity differs between Arabidopsis accessions (2012), Plant Mol. Biol., 78, 45-58.
[Zeng 2017] Zeng, J.; Deng, S.; Wang, Y.; Li, P.; Tang, L.; Pang, Y. Specific inhibition of acyl-CoA oxidase-1 by an acetylenic acid improves hepatic lipid and reactive oxygen species (ROS) metabolism in rats fed a high fat diet (2017), J. Biol. Chem., 292, 3800-3809 .
[Zhang 2017] Zhang, L.; Li, H.; Gao, L.; Qi, Y.; Fu, W.; Li, X.; Zhou, X.; Gao, Q.; Gao, Z.; Jia, H. Acyl-CoA oxidase 1 is involved in gamma-decalactone release from peach (Prunus persica) fruit (2017), Plant Cell Rep., 36, 829-842 .
[Kong 2017] Kong, F.; Liang, Y.; Legeret, B.; Beyly-Adriano, A.; Blangy, S.; Haslam, R.P.; Napier, J.A.; Beisson, F.; Peltier, G.; Li-Beisson, Y. Chlamydomonas carries out fatty acid beta-oxidation in ancestral peroxisomes using a bona fide acyl-CoA oxidase (2017), Plant J., 90, 358-371 .
[Zhang 2015] Zhang, X.; Feng, L.; Chinta, S.; Singh, P.; Wang, Y.; Nunnery, J.K.; Butcher, R.A. Acyl-CoA oxidase complexes control the chemical message produced by Caenorhabditis elegans (2015), Proc. Natl. Acad. Sci. USA, 112, 3955-3960 .
[Deng 2018] Deng, S.; Li, P.; Wang, Y.; Zeng, J. tyrosine residues 232 and 401 play a critical role in the binding of the cofactor FAD of acyl-CoA oxidase (2018), Appl. Biochem. Biotechnol., 185, 875-883 .
[Kim 2018a] Kim, S.; Kim, K.J. Structural insight into the substrate specificity of acyl-CoA oxidase1 from Yarrowia lipolytica for short-chain dicarboxylyl-CoAs (2018), Biochem. Biophys. Res. Commun., 495, 1628-1634 .
[Ferdinandusse 2018] Ferdinandusse, S.; Denis, S.; van Roermund, C.W.T.; Preece, M.A.; Koster, J.; Ebberink, M.S.; Waterham, H.R.; Wanders, R.J.A. A novel case of ACOX2 deficiency leads to recognition of a third human peroxisomal acyl-CoA oxidase (2018), Biochim. Biophys. Acta Mol. Basis Dis., 1864, 952-958 .
[Ju 2020] Ju, J.H.; Oh, B.R.; Heo, S.Y.; Lee, Y.U.; Shon, J.H.; Kim, C.H.; Kim, Y.M.; Seo, J.W.; Hong, W.K. Production of adipic acid by short- and long-chain fatty acid acyl-CoA oxidase engineered in yeast Candida tropicalis (2020), Bioprocess Biosyst. Eng., 43, 33-43 .
[Kempinski 2020] Kempinski, B.; Chelstowska, A.; Poznanski, J.; Krol, K.; Rymer, L.; Frydzinska, Z.; Girzalsky, W.; Skoneczna, A.; Erdmann, R.; Skoneczny, M. The peroxisomal targeting signal 3 (PTS3) of the budding yeast acyl-CoA oxidase is a signal patch (2020), Front. Cell Dev. Biol., 8, 198 .
[Okamura 2021] Okamura, M.; Ueno, T.; Tanaka, S.; Murata, Y.; Kobayashi, H.; Miyamoto, A.; Abe, M.; Fukuda, N. Increased expression of acyl-CoA oxidase 2 in the kidney with plasma phytanic acid and altered gut microbiota in spontaneously hypertensive rats (2021), Hypertens. Res., 44, 651-661 .
[Kim 2018b] Kim, S.; Kim, K.J. Crystal structure of acyl-CoA oxidase 3 from Yarrowia lipolytica with specificity for short-chain acyl-CoA (2018), J. Microbiol. Biotechnol., 28, 597-605 .
[Xin 2019] Xin, Z.; Chen, S.; Ge, L.; Li, X.; Sun, X. The involvement of a herbivore-induced acyl-CoA oxidase gene, CsACX1, in the synthesis of jasmonic acid and its expression in flower opening in tea plant (Camellia sinensis) (2019), Plant Physiol. Biochem., 135, 132-140 .
[Shi 2021] Shi, H.; Huang, X.; Chen, X.; Yang, Y.; Wang, Z.; Yang, Y.; Wu, F.; Zhou, J.; Yao, C.; Ma, G.; Du, A. Acyl-CoA oxidase ACOX-1 interacts with a peroxin PEX-5 to play roles in larval development of Haemonchus contortus (2021), PLoS Pathog., 17, e1009767 .